A human signalling or metabolic network element (an asterisk marks a variant)

Definition
APP* -> Abeta -> VGCC(L-type) -> Ca2+ -- MCU -> Ca2+(mito) -- MPTP -> CYCS

Steps
Step 1: APP* leads to Abeta (Amyloid beta protein 42, Amyloid beta protein 40).
Step 2: Abeta activates VGCC(L-type) (CACNA1C+CACNA1D+CACNA1F+CACNA1S).
Step 3: VGCC(L-type) leads to Ca2+ (Calcium cation).
Step 4: Ca2+ is converted or moved to Ca2+(mito) (Calcium cation) by MCU.
Step 5: Ca2+(mito) binds MPTP (VDAC1, VDAC2, VDAC3, SLC25A4, SLC25A5, SLC25A6, SLC25A31).
Step 6: MPTP leads to CYCS.

Variants
* 351v1 (APP*)  APP mutation

Metabolites
* Beta-amyloid protein 42 (C16515)
* Beta-amyloid protein 40 (C16514)
* Calcium cation (C00076)
* Calcium cation (C00076)

Genes
* APP; amyloid beta precursor protein (GeneID 351)
* CACNA1C; calcium voltage-gated channel subunit alpha1 C (GeneID 775)
* CACNA1D; calcium voltage-gated channel subunit alpha1 D (GeneID 776)
* CACNA1F; calcium voltage-gated channel subunit alpha1 F (GeneID 778)
* CACNA1S; calcium voltage-gated channel subunit alpha1 S (GeneID 779)
* MCU; mitochondrial calcium uniporter (GeneID 90550)
* VDAC1; voltage dependent anion channel 1 (GeneID 7416)
* VDAC2; voltage dependent anion channel 2 (GeneID 7417)
* VDAC3; voltage dependent anion channel 3 (GeneID 7419)
* SLC25A4; solute carrier family 25 member 4 (GeneID 291)
* SLC25A5; solute carrier family 25 member 5 (GeneID 292)
* SLC25A6; solute carrier family 25 member 6 (GeneID 293)
* SLC25A31; solute carrier family 25 member 31 (GeneID 83447)
* CYCS; cytochrome c, somatic (GeneID 54205)

This network is Mutation-caused aberrant Abeta to VGCC-Ca2+ -apoptotic pathway.
KEGG network element N01004, Homo sapiens
Type: Variant

Network maps
* Alzheimer disease (nt06460)
* Pathways of neurodegeneration (nt06466)

Pathways
* Alzheimer disease (hsa05010)

Diseases
* Alzheimer disease (H00056)

References
* Popugaeva E et al. Dysregulation of Intracellular Calcium Signaling in Alzheimer's Disease. Antioxid Redox Signal 29:1176-1188 (2018) doi:10.1089/ars.2018.7506
